Pathway figure: Expression levels of co-inhibitory receptors on CD8 + tumor-infiltrating T cells are increasing, including PD-L1/PD-L2, TIM-3, TIGIT, LAG3, and CTLA4
Paper: Research progress on the mechanisms of EB virus reshaping the immune microenvironment in nasopharyngeal carcinoma. Liu Yudie, et al. Clin Exp Med. 2026 Apr 2;26(1). PMC13199187, F1
Text mining of the figure suggests these Homo sapiens genes: PBRM1, IRF3, GZMB, PRF1, TIGIT, LAG3

Caption: The expression levels of co-inhibitory receptors on CD8 + tumor-infiltrating T cells are increasing, including PD-L1/PD-L2, TIM-3, TIGIT, LAG3, and CTLA4. The production of interferon-γ (IFN-γ) is decreasing, while Tregs are expanding. The infiltration of NK cells in EBV-positive NPC decreases, but inhibitory receptors such as TIGIT and NKG2A are highly expressed, and the expression of cytotoxic molecules such as GZMB and PRF1 is downregulated. Previous studies have identified the ZNF683 + resident NK cell exhaustion subpopulation in EBV-infected NPC. The level of PD-L1 in EBV-infected NPC cells is significantly increased, which further downregulates the function of CD8 + T cells and induces them to enter a lysosomal state. LMP1, through its intracellular special domain, further recruits ALIX protein, using the ALIX-dependent pathway, enhances the ability of PD-L1 to load into sEV, and the combination of these three forms a complex, promoting the transmembrane release of sEV to distant sites, long-distance regulation and multi-site inhibition of CD8 + T cell activity and IFN-γ expression. Additionally, LMP1 induces the expression of immune checkpoint molecule B7-H3 (CD276) through the PI3K/AKT/mTOR pathway, promoting the reduction of NK cell numbers. EBV-encoded miRNA-BART11 and miRNA-BART17-3p inhibit transcriptional repressor FOXP1 and PBRM1 expression by suppressing transcription, relieving the transcriptional inhibition of PD-L1. EBV-encoded circular RNA circRNA-BART2.2 further enhances the transcriptional activity of PD-L1 by promoting the expression of TFs such as NF-κB and IRF3. The upregulation of miR-155 is closely related to the loss of these two key immune molecules, ICOSL and MHC-I. EBV promotes the release of immunosuppressive factors and the upregulation of immune checkpoint B7-H3 (CD276) and induces the upregulation of tissue factor F3 through the PI3K/AKT/mTOR pathway, thereby promoting platelet aggregation and the release of TGF-β, and inhibiting the anti-tumor function of NK cells
